(S)-3-hydroxy-3-methylglutaryl-CoA degradation in Mus musculus (Mouse)

Class: Metabolic intermediate metabolism

Sub-pathway: acetoacetate from (S)-3-hydroxy-3-methylglutaryl-CoA
Step 1 of 1: Hydroxymethylglutaryl-CoA lyase, mitochondrial, gene Hmgcl, UniProt P38060, EC 4.1.3.4
  (3S)-3-hydroxy-3-methylglutaryl-CoA = acetoacetate + acetyl-CoA [RHEA:24404]
  Location: Mitochondrion matrix. Peroxisome
  Function: Mitochondrial 3-hydroxy-3-methylglutaryl-CoA lyase that catalyzes a cation-dependent cleavage of (S)-3-hydroxy-3-methylglutaryl-CoA into acetyl-CoA and acetoacetate, a key step in ketogenesis. Terminal step in leucine catabolism. Ketone bodies (beta-hydroxybutyrate, acetoacetate and acetone) are essential as an alternative source of energy to glucose, as lipid precursors and as regulators of metabolism.
Step 1 of 1: 3-hydroxy-3-methylglutaryl-CoA lyase, cytoplasmic, gene Hmgcll1, UniProt Q8JZS7, EC 4.1.3.4
  (3S)-3-hydroxy-3-methylglutaryl-CoA = acetoacetate + acetyl-CoA [RHEA:24404]
  Cofactors: a divalent metal cation
  Location: Cytoplasm, cytosol. Endoplasmic reticulum membrane; Peripheral membrane protein
